MNXR147949: 6-endo-hydroxycineole:NAD+ 6-oxidoreductase

Reaction: NADH (MNXM10) + 6-oxocineole (MNXM1995) + H(+) (MNXM1) = 2-exo-hydroxy-1,8-cineole (MNXM1108171) + NAD(+) (MNXM8)
Mass and charge balanced.
Compounds:
- NADH (MNXM10; chebi:57945), C21H27N7O14P2, charge -2, SMILES NC(=O)C1=CN([C@@H]2O[C@H](COP(=O)([O-])OP(=O)([O-])OC[C@H]3O[C@@H](N4C=NC5=C4N=CN=C5N)[C@H](O)[C@@H]3O)[C@@H](O)[C@H]2O)C=CC1
- 6-oxocineole (MNXM1995; chebi:16123), C10H16O2, charge 0, SMILES CC1(C)O[C@]2(C)CC[C@H]1CC2=O
- H(+) (MNXM1; mnx:PROTON), H, charge 1, SMILES [H+]
- 2-exo-hydroxy-1,8-cineole (MNXM1108171; chebi:16271), C10H18O2, charge 0, SMILES CC1(C)O[C@]2(C)CC[C@H]1C[C@@H]2O
- NAD(+) (MNXM8; chebi:57540), C21H26N7O14P2, charge -1, SMILES NC(=O)C1=CC=C[N+]([C@@H]2O[C@H](COP(=O)([O-])OP(=O)([O-])OC[C@H]3O[C@@H](N4C=NC5=C4N=CN=C5N)[C@H](O)[C@@H]3O)[C@@H](O)[C@H]2O)=C1
EC numbers: 1.1.1.241 (6-endo-hydroxycineole dehydrogenase)

The same reaction in each source database:
- KEGG R02994 (6-endo-hydroxycineole:NAD+ 6-oxidoreductase): 6-endo-Hydroxycineole + NAD+ <=> 6-Oxocineole + NADH + H+
- MetaCyc 6-ENDO-HYDROXYCINEOLE-DEHYDROGENASE-RXN: 2-exo-hydroxy-1,8-cineole + NAD+ => 6-oxo-1,8-cineole + NADH + H+
- Rhea 11736: 2-exo-hydroxy-1,8-cineole + NAD(+) = 6-oxocineole + NADH + H(+)
